Pathway figure: Other immune signaling pathways in CVDs
Paper: The immune system in cardiovascular diseases: from basic mechanisms to therapeutic implications. Xiaoyan Wang, et al. Signal Transduct Target Ther. 2025;10(NA). PMC12098830, F6
Possible Homo sapiens genes, matched automatically to the figure's text: MST1, LRP5, LRP6, LATS2, LATS1, CTNNB1, APC, TBK1, IRF3, IRF7

Caption: Other immune signaling pathways in CVDs. a Hippo/YAP pathway, b Wnt/β-catenin pathway, c JAK/STAT pathway. MAP4Ks Mitogen-Activated Protein Kinase Kinase Kinase Kinase, MST1/2 Mammalian Sterile 20-like kinases 1/2, LATS1/2 Large Tumor Suppressor Kinase 1/2, NRD1 Nuclear pre-mRNA Down-regulation 1, YAP/TAZ Yes-Associated Protein/Transcriptional coActivator with PDZ-binding motif, IRF3/7 Interferon Regulatory Factor 3/7, LRP5/6 Low-density lipoprotein Receptor-related Protein 5/6, GSK-3β Glycogen Synthase Kinase 3 beta, JAK Janus Kinase, STAT Signal Transducer and Activator of Transcription, IFN Interferon, IL Interleukin, TBK1 TANK Binding Kinase 1, CKIα Casein Kinase I alpha (Created with BioRender.com, https://BioRender.com/k49g175)
